sfxn4 (ZFIN:ZDB-GENE-050309-187)
Organism: Danio rerio
Type: Gene Ontology causal activity model

Annotated activities:
- sfxn4 acts causally upstream of or within cellular respiration [mutant phenotype: PMID 24119684]
- sfxn4 acts causally upstream of or within erythrocyte differentiation [mutant phenotype: PMID 24119684]
Other statements:
- sfxn4 (located in mitochondrion) [direct assay: PMID 24119684]